# 4-nitrophenol,NADPH:oxygen 4-oxidoreductase (4-hydroxylating, nitrite-forming)
KEGG reaction R05258

[Equation]
p-Benzoquinone + Nitrite + NADP+ + H2O <=> 4-Nitrophenol + Oxygen + NADPH + H+

[Compounds]
  H2O (C00001, H2O)
  NADPH (C00005, C21H30N7O17P3)
  NADP+ (C00006, C21H29N7O17P3)
  Oxygen (C00007, O2)
  H+ (C00080, H)
  Nitrite (C00088, HNO2)
  p-Benzoquinone (C00472, C6H4O2)
  4-Nitrophenol (C00870, C6H5NO3)

[Substrate-product pairs]
  NADPH / NADP+ (RC00001)
  p-Benzoquinone / 4-Nitrophenol (RC02677)

[Pathways]
  Aminobenzoate degradation (map00627)
  Microbial metabolism in diverse environments (map01120)

[Enzymes]
  4-nitrophenol 4-monooxygenase (EC 1.14.13.167)

[Orthologs]
  4-nitrocatechol/4-nitrophenol 4-monooxygenase (pnpA, K21725)

[Cross-references]
  RHEA: 34330
